Organism: Homo sapiens

Steps in order:

Reaction 1: CYP27A1 27-hydroxylates CHOL
Equation: CHOL + NADPH + O2 + H+ -> H2O + NADP+ + 27OH-CHOL
Compartment: mitochondrial matrix
Catalyst: CYP27A1, steroid hydroxylase activity
Cholesterol CHOL), NADPH + H+, and O2 react to form 27-hydroxycholesterol (27OH-CHOL), H2O, and NADP+, in the mitochondrial matrix, catalysed by CYP27A1. 27OH-CHOL is the most abundant oxysterol in human plasma. Its formation is thought to play a central role in the mobilization of CHOL from non-hepatic tissues (Cali et al. 1991).
Where:
  CHOL = cholesterol
  27OH-CHOL = 26-hydroxycholesterol
References, PMID: 1708392, 10428977
Followed by: step 2

Reaction 2: Efflux of 27-hydroxycholesterol
Equation: 27OH-CHOL [mitochondrial matrix] -> 27OH-CHOL [extracellular region]
27-hydroxycholesterol is transported from the mitochondrial matrix to the extracellular space. In humans, this event is the major source of 27-hydroxycholesterol in the blood and is the means by which the molecule, generated from cholesterol in a variety of cell types, notably macrophages, is transported to the liver for conversion to bile acids and bile salts (Babiker et al. 1999; Bjorkhem et al. 1994). While transport proteins are likely to play a role in this process, the relevant proteins have not been identified.
References, PMID: 8078928, 10428977
Followed by: step 3

Reaction 3: Influx of 27-hydroxycholesterol
Equation: 27OH-CHOL [extracellular region] -> 27HCHOL [endoplasmic reticulum membrane]
27-hydroxycholesterol is transported from the extracellular space to the endoplasmic reticulum. In humans, this event is the means by which the molecule, generated from cholesterol in the brain, is taken up by liver cells for conversion to bile acids and bile salts (Babiker et al. 1999; Bjorkhem et al. 1994). While transport proteins are likely to play a role in this process, these proteins have not been identified.
Where:
  27HCHOL = 26-hydroxycholesterol
References, PMID: 9717719, 8790411, 8078928, 10428977

Reaction 4: 27-hydroxycholesterol is 7alpha-hydroxylated
Equation: NADPH [cytosol] + O2 [cytosol] + 27HCHOL [endoplasmic reticulum membrane] + H+ [cytosol] -> 7alpha,26-dihydroxycholesterol [endoplasmic reticulum membrane] + H2O [cytosol] + NADP+ [cytosol]
Catalyst: Cytochrome P450 (CYP7B1 based) [endoplasmic reticulum membrane], oxysterol 7-alpha-hydroxylase activity
Inhibited by: NCOA1,2:RXRA:NR1H4:DCA,CDCA,LCHA [nucleoplasm]
27-hydroxycholesterol, NADPH + H+, and O2 react to form cholest-5-ene-3beta,7alpha,27-triol, H2O, and NADP+. This reaction is catalyzed by CYP7B1 in the endoplasmic reticulum membrane. Defects in CYB7B1 are associated with failure of 7alpha-hydroxylation in vivo, and with liver damage, confirming both the function of the enzyme and the central role of the liver in this metabolic process (Setchell et al. 1998).
Where:
  Cytochrome P450 (CYP7B1 based) = any of CYP7B1, CYP7A1
  NCOA1,2:RXRA:NR1H4:DCA,CDCA,LCHA = complex of NR1H4:DCA,CDCA,LCHA, NCOA1, RXRA, NCOA2
  NR1H4:DCA,CDCA,LCHA = complex of NR1H4, DCA,CDCA,LCHA
  DCA,CDCA,LCHA = any of DCA, CDCA, LCHA
  DCA = deoxycholate
  CDCA = chenodeoxycholate
  LCHA = lithocholate
References, PMID: 9802883, 10588945
Follows, from another pathway: FXR binds bile acids
Followed by: step 5

Reaction 5: Cholest-5-ene-3beta,7alpha,27-triol + NAD+ => 4-cholesten-7alpha,27-diol-3-one +NADH + H+
Equation: 7alpha,26-dihydroxycholesterol [endoplasmic reticulum membrane] + NAD [cytosol] -> NADH [cytosol] + 4CHOL7a,27DONE [endoplasmic reticulum membrane] + H+ [cytosol]
Catalyst: HSD3B7 [endoplasmic reticulum membrane], 3-beta-hydroxy-Delta5-steroid dehydrogenase (NAD+) activity (EC 1.1.1.145)
Cholest-5-ene-3beta,7alpha,27-triol and NAD+ react to form 4-cholesten-7alpha,27-diol-3-one and NADH + H+, in a reaction catalyzed by HSD3B7 (3 beta-hydroxysteroid dehydrogenase type 7) in the endoplasmic reticulum membrane. Its function in vivo has been confirmed in studies of patients with defects in bile acid synthesis (Schwarz et al. 2000).
Where:
  4CHOL7a,27DONE = 7alpha,26-dihydroxycholest-4-en-3-one
References, PMID: 11067870, 12679481
Followed by: step 10, step 6

Reaction 6: CYP8B1 12-hydroxylates 4CHOL7a,27DONE
Equation: NADPH [cytosol] + O2 [cytosol] + 4CHOL7a,27DONE [endoplasmic reticulum membrane] + H+ [cytosol] -> 4CHOL7a,12a,27TONE [endoplasmic reticulum membrane] + H2O [cytosol] + NADP+ [cytosol]
Catalyst: CYP8B1 [endoplasmic reticulum membrane], sterol 12-alpha-hydroxylase activity (EC 1.14.14.139)
Sterol 12alpha hydroxylase (CYP8B1), associated with the endoplasmic reticulum membrane, catalyses the 12-alpha-hydroxylation of 4-Cholesten-7alpha,27-diol-3-one (4CHOL7a,27DONE) to 4-Cholesten-7alpha,12alpha,27-triol-3-one. While the human gene has been cloned (Gafvels et al. 1999), its protein product has not been characterised, and the enzymatic properties of human CYP8B1 protein are inferred from those of its well-characterised rabbit homolog (Ishida et al. 1992).
These papers support Reaction:192157 "CYP8B1 12-hydroxylates 4CHOL7aOLONE" but not this one, so this reaction has been set to _doRelease = false.
Where:
  4CHOL7a,12a,27TONE = 7alpha,12alpha,26-trihydroxycholest-4-en-3-one
References, PMID: 10051404, 1400444
Followed by: step 7

Reaction 7: 4-cholesten-7alpha,12alpha,27-triol-3-one is reduced to 5beta-cholestan-7alpha,12alpha,27-triol-3-one
Equation: NADPH [cytosol] + 4CHOL7a,12a,27TONE [endoplasmic reticulum membrane] + H+ [cytosol] -> 5beta-cholestan-7alpha,12alpha,27-triol-3-one [cytosol] + NADP+ [cytosol]
Catalyst: AKR1D1 [cytosol], alcohol dehydrogenase (NADP+) activity (EC 1.1.1.2)
4-Cholesten-7alpha,12alpha,27-triol-3-one and NADPH + H+ react to form 5beta-cholesten-7alpha,12alpha,27-triol-3-one + NADP+. This reaction is catalyzed by AKR1D1 (3-oxo-5-beta-steroid 4-dehydrogenase). AKR1D1 is localized to the cytosol, and in the course of the reaction its steroid substrate moves from the endoplasmic reticulum membrane to the cytosol. It is unclear whether this translocation results simply from its increased hydrophilicity or is mediated by the enzyme or another transport protein (Russell 2003).
Where:
  5beta-cholestan-7alpha,12alpha,27-triol-3-one = 7alpha,12alpha,26-trihydroxy-5beta-cholestan-3-one
References, PMID: 12543708, 7508385
Followed by: step 8

Reaction 8: 5Beta-cholestan-7alpha,12alpha,27-triol-3-one is reduced to 5beta-cholestan-3alpha,7alpha,12alpha,27-tetrol
Equation: NADPH + 5beta-cholestan-7alpha,12alpha,27-triol-3-one + H+ -> 5beta-cholestan-3alpha,7alpha,12alpha,27-tetrol + NADP+
Compartment: cytosol
Catalyst: Aldo-keto reductase family, alcohol dehydrogenase (NADP+) activity (EC 1.1.1.2)
5Beta-cholesten-7alpha,12a,27-triol-3-one and NADPH + H+ form 5beta-cholestan-3alpha,7alpha,12a,27-tetrol and NAPDP+. The reaction is catalyzed by 3alpha-hydroxysteroid dehydrogenase (AKR1C4), a cytosolic enzyme belonging to the aldo-keto reductase family (Dufort et al. 2001). Biochemical studies with rat proteins raise the possibility that other related enzymes may also carry out this reaction in vivo (Russell 2003).
Where:
  5beta-cholestan-3alpha,7alpha,12alpha,27-tetrol = 5beta-cholestane-3alpha,7alpha,12alpha,26-tetrol
  Aldo-keto reductase family = any of AKR1C4, AKR1C1, AKR1C3, AKR1C2
References, PMID: 12543708, 11158055
Followed by: step 9

Reaction 9: 5beta-cholestan-3alpha,7alpha,12alpha,27-tetrol is translocated from the cytosol to the mitochondrial matrix
Equation: 5beta-cholestan-3alpha,7alpha,12alpha,27-tetrol [cytosol] -> 5bCHOL3a,7a,12a,27-tetrol [mitochondrial matrix]
Catalyst: unknown START protein [mitochondrial inner membrane], alcohol transmembrane transporter activity
5beta-cholestan-3alpha,7alpha,12alpha,27-tetrol is translocated from the cytosol to the mitochondrial matrix. The transporter that mediates its passage across the inner mitochondrial membrane is unknown: the StAR protein that performs this function for cholesterol at the start of steroid hormone biosynthesis is excluded as StAR is not expressed in liver. Other members of the START family of transporters are candidates, however (Russell 2003).
Where:
  5bCHOL3a,7a,12a,27-tetrol = 5beta-cholestane-3alpha,7alpha,12alpha,26-tetrol
References, PMID: 12543708
Leads on, in another pathway, to: 5beta-cholestan-3alpha,7alpha,12alpha,27-tetrol is oxidized to 3alpha,7alpha,12alpha-trihydroxy-5beta-cholestan-27-al

Reaction 10: 4-cholesten-7alpha,27-diol-3-one is reduced to 5beta-cholestan-7alpha,27-diol-3-one
Equation: NADPH [cytosol] + 4CHOL7a,27DONE [endoplasmic reticulum membrane] + H+ [cytosol] -> 5beta-cholestan-7alpha,27-diol-3-one [cytosol] + NADP+ [cytosol]
Catalyst: AKR1D1 [cytosol], alcohol dehydrogenase (NADP+) activity (EC 1.1.1.2)
4-Cholesten-7alpha,27-diol-3-one, NADPH, and H+ react to form 5beta-cholestan-7alpha,27-diol-3-one and NADP+. This reaction is catalyzed by AKR1D1 (3-oxo-5-beta-steroid 4-dehydrogenase). AKR1D1 is localized to the cytosol, and in the course of the reaction its steroid substrate moves from the endoplasmic reticulum membrane to the cytosol. It is unclear whether this translocation results simply from its increased hydrophilicity or is mediated by the enzyme or another transport protein (Russell 2003).
Where:
  5beta-cholestan-7alpha,27-diol-3-one = 7alpha,26-dihydroxy-5beta-cholestan-3-one
References, PMID: 12543708, 7508385
Followed by: step 11

Reaction 11: 5beta-cholestan-7alpha,27-diol-3-one is reduced to 5beta-cholestan-3alpha,7alpha,27-triol
Equation: NADPH + 5beta-cholestan-7alpha,27-diol-3-one + H+ -> 5beta-cholestan-3alpha,7alpha,26-triol + NADP+
Compartment: cytosol
Catalyst: Aldo-keto reductase family, alcohol dehydrogenase (NADP+) activity (EC 1.1.1.2)
5Beta-cholesten-7alpha,27-diol-3-one and NADPH + H+ form 5beta-cholestan-3alpha,7alpha,27-triol and NAPDP+. The reaction is catalyzed by 3alpha-hydroxysteroid dehydrogenase (AKR1C4), a cytosolic enzyme belonging to the aldo-keto reductase family (Dufort et al. 2001). Biochemical studies with rat proteins raise the possibility that other related enzymes may also carry out this reaction in vivo (Russell 2003).
Where:
  5beta-cholestan-3alpha,7alpha,26-triol = 5beta-cholestane-3alpha,7alpha,26-triol
References, PMID: 12543708, 11158055
Followed by: step 12

Reaction 12: 5beta-cholestan-3alpha,7alpha,27-triol is translocated from the cytosol to the mitochondrial matrix
Equation: 5beta-cholestan-3alpha,7alpha,26-triol [cytosol] -> 5beta-cholestan-3alpha,7alpha,26-triol [mitochondrial matrix]
Catalyst: unknown START protein [mitochondrial inner membrane], alcohol transmembrane transporter activity
5beta-cholestan-3alpha,7alpha,27-triol is transported from the cytosol to the mitochondrial matrix. The transporter that mediates its passage across the inner mitochondrial membrane is unknown: the StAR protein that performs this function for cholesterol at the start of steroid hormone biosynthesis is excluded as StAR is not expressed in liver. Other members of the START family of transporters are candidates, however (Russell 2003).
References, PMID: 12543708
Leads on, in another pathway, to: 5beta-cholestan-3alpha, 7alpha, 26-triol is oxidized to 3alpha, 7alpha-dihydroxy-5beta-cholestan-26-al

Members (14): AKR1C1, AKR1C2, AKR1C3, AKR1C4, AKR1D1, CYP27A1, CYP7A1, CYP7B1, CYP8B1, HSD3B7, NCOA1, NCOA2, NR1H4, RXRA

Pathway: Synthesis of bile acids and bile salts via 27-hydroxycholesterol
Reactome R-HSA-193807; GO: bile acid biosynthetic process (GO:0006699)

Parent pathway: Synthesis of bile acids and bile salts

In the body, 27-hydroxycholesterol is synthesized in multiple tissues, exported to the liver, and converted there to bile acids and bile salts. This pathway is only a minor source of bile acids and bile salts, but may play a significant role particularly in the mobilization of cholesterol from lung phagocytes (Bjorkhem et al. 1994; Babiker et al. 1999; Javitt 2002).
In the liver, conversion of 27-hydroxycholesterol to bile acids and bile salts is initiated with hydroxylation and oxidoreductase reactions to form 4-cholesten-7alpha,27-diol-3-one. The pathway then branches: hydroxylation of 4-cholesten-7alpha,27-diol-3-one to 4-cholesten-7alpha,12alpha,27-triol-3-one leads ultimately to the formation of cholate, while its reduction to 5beta-cholestan-7alpha,27-diol-3-one leads to chenodeoxycholate formation. In both branches, reactions in the cytosol, the mitochondrial matrix, and the peroxisomal matrix result in modifications to the ring structure, shortening and oxidation of the side chain, conversion to a Coenzyme A derivative, and conjugation with the amino acids glycine or taurine (Russell 2003). These reactions are outlined in the figure below. The final nine reactions are identical to ones of bile salt synthesis initiated by 7alpha-hydroxylation and are shown as arrows with no substrates.
References, PMID: 11969205, 12543708, 8078928, 10428977